NUDT19: pathway-derived functional interactions
Reactome functional interaction network. Organism: Homo sapiens.

- NUDT19 is functionally linked, without direction, to [same complex, shared input] PEX10, PEX12, PEX13, PEX14, PEX2, PEX5.